Pathway: 7-cyano-7-deazaguanine biosynthesis
Organism: Bacillus anthracis (strain CDC 684 / NRRL 3495)

Class: Purine metabolism

Member: 7-cyano-7-deazaguanine synthase, gene queC (BAMEG_3236), UniProt C3LAL0, EC 6.3.4.20
  7-carboxy-7-carbaguanine + NH4(+) + 2 ATP => 7-cyano-7-carbaguanine + 2 AMP + 2 diphosphate + 2 H(+) [RHEA:27982]
  7-carboxy-7-carbaguanine + ATP + H(+) => 7-carboxyadenylyl-7-carbaguanine + diphosphate [RHEA:85175]
  7-carboxyadenylyl-7-carbaguanine + NH4(+) => 7-amido-7-carbaguanine + AMP + 2 H(+) [RHEA:85179]
  7-amido-7-carbaguanine + ATP => 7-iminomethyladenylyl-7-carbaguanine + diphosphate [RHEA:85183]
  7-iminomethyladenylyl-7-carbaguanine => 7-cyano-7-carbaguanine + AMP + H(+) [RHEA:85187]
  Cofactors: Zn(2+)
  Function: Catalyzes the ATP-dependent conversion of 7-carboxy-7-deazaguanine (CDG) to 7-cyano-7-deazaguanine (preQ(0)).
  Evidence for the pathway: by sequence model
